SynGO synapse annotation of Rps10
Organism: Mus musculus
Type: Gene Ontology causal activity model
Rationale: Suppl. Table S1 row 3493. Experimental description: "In-depth protein profiling of the postsynaptic density from mouse hippocampus using data-independent acquisition proteomics."

Annotated activities:
1. activity of Rps10 [cell fractionation, mass spectrometry: PMID 25211037]
   occurs in: synapse (part of hippocampal formation) [PMID 25211037]

Gene products: Rps10